Ortholog: gastricsin
KEGG ortholog K01377
Symbol: PGC
EC: 3.4.23.3

Functional classification
  KEGG Orthology (KO) > Brite Hierarchies > Protein families: metabolism > Peptidases and inhibitors
  Enzymes > 3. Hydrolases > 3.4  Acting on peptide bonds (peptidases) > 3.4.23  Aspartic endopeptidases > 3.4.23.3  gastricsin
  Peptidases and inhibitors > Aspartic peptidases > Family A1: pepsin family

Genes in model organisms
  Homo sapiens (human): PGC
  Mus musculus (house mouse): Pgc
  Rattus norvegicus (rat): Pgc

References
  Khan AR et al. Structural characterization of activation 'intermediate 2' on the pathway to human gastricsin. Nat Struct Biol 4:1010-5 (1997) PMID:9406551
